Cofactor biosynthesis: Lipoate biosynthesis in Phaeodactylum tricornutum CCAP 1055/1
Subsystem of iLB1027_lipid, a genome-scale metabolic model of Phaeodactylum tricornutum CCAP 1055/1. It holds 2 reactions and 6 genes.

reaction | equation | compartment | EC | gene rule | PMID
Octanoyl-[acp]:sulfur sulfurtransferase | 2 S-Adenosyl-L-methionine + 2 L-Cysteine + 2 Reduced ferredoxin + Octanoyl-ACP (n-C8:0ACP) -> 2 L-Alanine + 2 5'-Deoxyadenosine + 2 Oxidized ferredoxin + Lipoyl-[acp] + 2 L-Methionine | mitochondria | - | (PHATRDRAFT_18029 and IscS and PHATRDRAFT_16693) or (PHATRDRAFT_18029 and IscS and PHATRDRAFT_7780) or (PHATRDRAFT_28652 and IscS and PHATRDRAFT_16693) or (PHATRDRAFT_28652 and IscS and PHATRDRAFT_7780) | -
Lipoyl-ACP:protein lipoyltransferase | Lipoyl-[acp] + Ammonium -> Acyl carrier protein + H+ + Lipoamide | mitochondria | - | PHATRDRAFT_51454 | -